EC 4.3.1.3: histidine ammonia-lyase (BRENDA) (part 1 of 2)
Reaction: L-histidine = Urocanate + NH3
Class: Lyases > Carbon-nitrogen lyases > Ammonia-lyases
Synonyms: ammonia-lyase, histidine, HAL, HAL1, Hal2, histidase, histidase, Hut, histidinase, histidine alpha-deaminase, histidine ammonia lyase, histidine ammonia-lyase, histidine deaminase, L-HAL, L-histidase, L-histidine NH3-lyase
BRENDA pathways: histidine metabolism
KEGG pathways: Histidine metabolism
MetaCyc pathways: L-histidine degradation I; L-histidine degradation II; L-histidine degradation III; L-histidine degradation VI

Protein:
- Bacillus subtilis, Comamonas testosteroni, Homo sapiens, Klebsiella aerogenes, Pseudomonas aeruginosa, Rattus norvegicus, Salmonella enterica subsp. enterica serovar Typhimurium, toad, Cavia porcellus, Pseudomonas fluorescens, Pseudomonas sp., Pseudomonas putida, Bacillus cereus, Mycobacterium avium, Vibrio cholerae serotype O1, Aspergillus nidulans, Scombridae, Klebsiella pneumoniae subsp. pneumoniae, Streptomyces griseus, Mus musculus [Hanson 1972, Mehler 1953, Klee 1971, Rechler 1971, Magasanik 1971, Hassall 1971, La Du 1971, Hug 1974, Okamura 1974, Shibatani 1975, Brand 1976, Polkinghorne 1982, Allen 1983a, Allen 1983b, Fuchs 1985, Kroening 1989, Khanna 1990, Ahmed 1993, Hernandez 1994a, Hernandez 1994b, Weber 1996, Sano 1997, Schwede 1999a, Merkel 2000, Galpin 1999]
- further papers [Donnelly 2001, Asano 2004, Kawai 2005, Ortiz 2004, Katona 2006, Welsh 2008, Eckhart 2008, Seff 2011, Reilly 2010]
- 2362; Lysinibacillus sphaericus, Lysinibacillus sphaericus 2362 [Ahmed 1993]
- A.3.12; Pseudomonas fluorescens A.3.12, Pseudomonas putida, Pseudomonas putida A.3.12 [Hanson 1972, Hug 1974]
- ATCC 11,299b; Pseudomonas sp. [Klee 1972, Rechler 1971, Klee 1974, Klee 1975, Shibatani 1975, Walters 1980, Hernandez 1993]
- ATCC 112996; ATCC 11,299b; Pseudomonas sp. [Hanson 1972]
- ATCC 12633; Pseudomonas putida [Consevage 1985]
- ATCC 12633; PRS1; Pseudomonas putida [Hernandez 1993]
- ATCC 23921; Streptomyces griseus [White 1993]
- Baldi, Giza2; Romi, Equadolze; Vicia faba [Kamel 1978]
- CCAP 11/32A; Chlamydomonas reinhardtii, Chlamydomonas reinhardtii CCAP 11/32A [Hellio 2004]
- Holtzman albion rat; Rattus norvegicus [Morris 1972, Brand 1976, Brand L.M.; Harper 1976]
- IAM 1667; Achromobacter liquidum, Achromobacter liquidum IAM 1667 [Shibatani 1975]
- Marburg 168; Bacillus subtilis, Bacillus subtilis Marburg 168 [Oda 1988]
- NRRL B-2682; Streptomyces griseus, Streptomyces griseus NRRL B-2682 [Wu 1992]
- PRS1; Pseudomonas putida PRS1 [Hernandez 1993]
- Salmo gairdnerii Richardson; Oncorhynchus mykiss [Allen 1983a]
- W23G; Bacillus subtilis, Bacillus subtilis W23G [Magasanik 1971]
- female Spargue-Dawley; Rattus norvegicus [Okamura 1974]
- histidase activity is induced in pair-fed rats; Rattus norvegicus [Ascencio 2000]
- mutant from ATCC 11250; A.3.12; Pseudomonas fluorescens [Hanson 1972]
- pregnant female Wistar; Rattus norvegicus [Sano 1997]
- soil samples from the Ap horizont of a black chernozemic soil, Typic Cryoboroll, under grass, dominantly Festuca rubra; unidentified [Burton 1991]
- spinach; Spinacia oleracea [Shibatani 1975]
- sunflower; Helianthus sp. [Shibatani 1975]
- HAL (P42357); Homo sapiens [Yamaguchi 2017]
- hal.2 (F6RBJ7); Xenopus tropicalis [Luu 2017]
- hal.2 (F6RBJ7), hal.L (Q6AZU6) (hal.2 (F6RBJ7): two duplicated HAL genes, HAL1 and HAL2, exist in this organism; hal.L (Q6AZU6): two duplicated HAL genes, HAL1 and HAL2, exist in this organism); Xenopus tropicalis [Luu 2013]
- hal.2.L (Q0VGW8); Xenopus laevis [Luu 2017]
- hal.2.L (Q0VGW8), hal.L (Q6AZU6) (hal.2.L (Q0VGW8): two duplicated HAL genes, HAL1 and HAL2, exist in this organism; hal.L (Q6AZU6): two duplicated HAL genes, HAL1 and HAL2, exist in this organism); Xenopus laevis [Luu 2013]
- hutH (P21310); Pseudomonas putida [Schwede 1999b, Rother 2001, Baedeker 2002, Sanchez-Murcia 2016]

Reaction and mechanism:
- L-histidine = urocanate + NH3 (mechanism); Salmonella enterica subsp. enterica serovar Typhimurium, Bacillus subtilis, Homo sapiens, Rattus norvegicus, Pseudomonas fluorescens, Klebsiella aerogenes, Pseudomonas aeruginosa, Pseudomonas sp., Comamonas testosteroni, toad, Pseudomonas putida [Hanson 1972, Morris 1972, Klee 1975, Brand 1976, Weber 1996, Schwede 1999b]

Natural substrates and products:
- Ser-143 is an essential active site residue in the enzyme; Pseudomonas putida [Hernandez 1994b]
- catabolite repression of enzyme biosynthesis by acetate; Lysinibacillus sphaericus, Lysinibacillus sphaericus 2362 [Ahmed 1993]
- deficiency of enzyme results in histidinemia; Homo sapiens, Mus musculus [Hanson 1972, La Du 1971, Sano 1997]
- histidine utilization is controlled posttranslationally by an activation cascade that involves at least two regulatory proteins; Streptomyces griseus [Kroening 1989]
- inductive and repressive effects of carbon and nitrogen on enzyme activity in a black chernozemic soil; unidentified [Burton 1991]
- pathway of histidine catabolism; Rattus norvegicus [Morris 1972]
- pathway of histidine metabolism, enzymatical synthesis of urocanic acid; Cavia porcellus, Pseudomonas fluorescens [Mehler 1953]
- use of histidine as a nitrogen source is regulated by nitrogen metabolite repression control of histidase synthesis; Aspergillus nidulans [Polkinghorne 1982]
- L-histidine -> trans-urocanic acid + NH3 (enzyme catalyzes the formation of urocanic acid in the skin, modifies risk of basal cell carcinoma and squamous cell carcinoma; product: urocanic acid is a UV radiation-absorbing molecule in the stratum corneum); Homo sapiens [Welsh 2008]
- L-histidine -> trans-urocanic acid + NH3 (product: main ultraviolet light absorption factor of the stratum corneum, component of the natural moisturizing factor (mixture of low-molecular weight, watersoluble substances that maintain the proper hydration of the stratum corneum), trans-urocanic acid is implicated in photoaging of human skin); Homo sapiens [Eckhart 2008]
- L-histidine -> urocanate + NH3; Pseudomonas putida [Katona 2006]
- L-histidine <=> urocanate + NH3; Pseudomonas putida, Homo sapiens, Rattus norvegicus [Rother 2001, Merkel 2000, Galpin 1999, Donnelly 2001, Ascencio 2000, Baedeker 2002]

Substrates and products:
- 2-fluorohistidine -> 2-fluorourocanate + NH3; Pseudomonas sp. [Klee 1975]
- 4-fluoro-DL-histidine <=> 4-fluorourocanate + NH3 (very poor substrate); Pseudomonas sp. [Klee 1975]
- 4-fluorohistidine -> 4-fluorourocanate + NH3; Pseudomonas fluorescens [Brand 1976]
- 4-nitro-L-histidine -> 4-nitrourocanate + NH3; Pseudomonas fluorescens [Brand 1976]
- DL-histidine -> urocanate + NH3; Pseudomonas sp. [Klee 1975]
- L-aspartate -> fumarate + NH3; Pseudomonas putida [Reilly 2010]
- L-histidine -> urocanate + NH3 (natural substrate); Pseudomonas putida, Salmonella enterica subsp. enterica serovar Typhimurium, Bacillus subtilis, Homo sapiens, Rattus norvegicus, Pseudomonas fluorescens, Klebsiella aerogenes, Pseudomonas aeruginosa, Pseudomonas sp., Comamonas testosteroni, toad, Pseudomonas fluorescens A.3.12, Cavia porcellus, Bacillus subtilis W23G, Pseudomonas putida A.3.12, Spinacia oleracea, Mycobacterium avium, Bacillus cereus, Vibrio cholerae serotype O1, Achromobacter liquidum, Helianthus sp., Achromobacter liquidum IAM 1667, Vicia faba, Aspergillus nidulans, Oncorhynchus mykiss, Scombridae, Bacillus subtilis Marburg 168, Streptomyces griseus, unidentified, Streptomyces griseus NRRL B-2682, Pseudomonas putida PRS1, Lysinibacillus sphaericus, Klebsiella pneumoniae subsp. pneumoniae, Lysinibacillus sphaericus 2362, Mus musculus [Consevage 1985, Hanson 1972, Mehler 1953, Klee 1972, Klee 1971, Rechler 1971, Magasanik 1971, Hassall 1971, La Du 1971, Morris 1972, Hug 1974, Okamura 1974, Klee 1974, Shibatani 1975, Brand 1976, Brand L.M.; Harper 1976, Kamel 1978, Walters 1980, Polkinghorne 1982, Allen 1983a, Allen 1983b, Oda 1988, Kroening 1989, Khanna 1990, Burton 1991]
- L-histidine -> urocanate + NH3 (natural substrate); further papers [Wu 1992, Hernandez 1993, White 1993, Ahmed 1993, Hernandez 1994b, Sano 1997]
- L-histidine -> urocanate + NH3 (natural substrate; product: trans-urocanate); Pseudomonas putida [Hernandez 1994a]
- L-histidine -> urocanate + NH3 (non-oxidative deamination); Oncorhynchus mykiss, Streptomyces griseus, Streptomyces griseus NRRL B-2682, Pseudomonas putida, Pseudomonas putida PRS1, Rattus norvegicus [Allen 1983a, Wu 1992, Hernandez 1993, White 1993, Sano 1997]
- L-histidine <=> urocanate + NH3 (natural substrate); Pseudomonas sp., Pseudomonas putida [Klee 1975, Weber 1996, Schwede 1999a, Schwede 1999b]
- L-histidine <=> urocanate + NH3 (natural substrate; product: enzyme catalyzes amination under extreme condition, 4 M NH4OH, pH 10); Klebsiella pneumoniae subsp. pneumoniae [Fuchs 1985]
- L-histidine methyl ester -> urocanate methyl ester (cloned enzyme; product: cloned enzyme); Pseudomonas putida, Pseudomonas putida PRS1 [Hernandez 1993]

Cofactors:
- AMP (0.016 mM, maximal activity); Vicia faba [Kamel 1978]
- vitamin B12 (0.0033 mM, maximal activity); Vicia faba [Kamel 1978]

Metals and ions:
- Ca2+ (activates at a concentration of 0.1 mM); Rattus norvegicus [Okamura 1974]
- Cd2+; Pseudomonas sp. [Walters 1980]
- Cd2+ (activates at a concentration of 0.1 mM); Rattus norvegicus [Okamura 1974]
- Cd2+ (stimulates oxidized and reduced enzyme); Pseudomonas sp. [Klee 1972]
- Fe2+ (required for optimal activity); Pseudomonas sp. [Klee 1972]
- Mg2+; Pseudomonas putida [Hernandez 1993]
- Mg2+ (activates at a concentration of 0.1 mM); Rattus norvegicus [Okamura 1974]
- Mn2+; Pseudomonas sp. [Walters 1980]
- Mn2+ (0.1 mM, activation to 124.5% of control); Chlamydomonas reinhardtii [Hellio 2004]
- Mn2+ (activates at a concentration of 0.1 mM); Rattus norvegicus [Okamura 1974]
- Mn2+ (enhances activity); Pseudomonas sp. [Rechler 1971]
- Mn2+ (required); Vicia faba [Kamel 1978]
- Mn2+ (stimulates oxidized and reduced enzyme); Pseudomonas sp. [Klee 1972]
- Ni2+; Pseudomonas putida [Hernandez 1993]
- Ni2+ (activates at a concentration of 0.1 mM); Rattus norvegicus [Okamura 1974]
- Zn2+; Cavia porcellus, Pseudomonas sp., Pseudomonas putida [Okamura 1974, Allen 1983b, Hernandez 1993]
- Zn2+ (activates at a concentration of 0.1 mM); Rattus norvegicus [Okamura 1974]
- Zn2+ (required for optimal activity); Pseudomonas sp. [Klee 1972]

Activators (+):
- detection of increased trans-urocanic acid levels in the epidermis of patients with psoriasis and in UV-treated epidermis indicates that epidermal histidase may be subject to regulation by endogenous and exogenous factors; Homo sapiens [Eckhart 2008]
- expression of histidase strongly increases at the mRNA and protein levels during differentiation of primary keratinocytes in vitro; Homo sapiens [Eckhart 2008]
- treatment of keratinocytes with UVA and UVB does not significantly change the expression level of histidase; Homo sapiens [Eckhart 2008]
- 2-mercaptoethanol (activates); Pseudomonas sp. [Rechler 1971]
- 2-mercaptoethanol (activates at concentrations up to 10 mM); Rattus norvegicus [Okamura 1974]
- dithiothreitol (activates); Pseudomonas sp. [Rechler 1971]
- estrogen (transcriptional activator of histidase expression); Homo sapiens [Welsh 2008]
- glucocorticoid (transcriptional activator of histidase expression); Homo sapiens [Welsh 2008]
- GSH; Cavia porcellus [Okamura 1974]
- GSH (activates); Pseudomonas sp., Rattus norvegicus [Rechler 1971, Okamura 1974]
- GSH (increases at concentrations below 5 mM, pH 7.4); Cavia porcellus [Allen 1983b]
- sulfhydryl compounds (activates); Pseudomonas sp., Vicia faba [Klee 1971, Kamel 1978]

Inhibitors (-):
- (2E)-3-(1-benzofuran-2-yl)prop-2-enoic acid; Pseudomonas putida [Katona 2006]
- (2E)-3-(1-benzofuran-3-yl)prop-2-enoic acid; Pseudomonas putida [Katona 2006]
- (2E)-3-(1-benzothiophen-2-yl)prop-2-enoic acid; Pseudomonas putida [Katona 2006]
- (2E)-3-(1-benzothiophen-3-yl)prop-2-enoic acid; Pseudomonas putida [Katona 2006]
- (2E)-3-(1-methyl-1H-indol-3-yl)prop-2-enoic acid; Pseudomonas putida [Katona 2006]
- (2E)-3-(1H-indol-3-yl)prop-2-enoic acid; Pseudomonas putida [Katona 2006]
- (2E)-3-(3-methylfuran-2-yl)prop-2-enoic acid; Pseudomonas putida [Katona 2006]
- (2E)-3-(3-methylthiophen-2-yl)prop-2-enoic acid; Pseudomonas putida [Katona 2006]
- (2E)-3-furan-2-ylprop-2-enoic acid; Pseudomonas putida [Katona 2006]
- (2E)-3-thiophen-2-ylprop-2-enoic acid; Pseudomonas putida [Katona 2006]
- 1,2,4-triazole-DL-alanine (competitive); Achromobacter liquidum [Shibatani 1975]
- 1-amino-2-imidazol-4'-ylethylphosphonic acid (reversible, competitive, 1 mM: complete inhibition); Pseudomonas putida [Hernandez 1994a]
- 1-Methyltryptophan; Pseudomonas putida [Katona 2006]
- 2,3 butanedione; Streptomyces griseus [White 1993]
- 2-mercaptoethanol (inhibition at concentrations above 10 mM, reversed by addition of metal ion); Rattus norvegicus [Okamura 1974]
- 2-methyl-DL-histidine (competitive); Achromobacter liquidum [Shibatani 1975]
- 2-thiazolyl-DL-alanine (competitive); Achromobacter liquidum [Shibatani 1975]
- 3-(1-benzofuran-2-yl)alanine; Pseudomonas putida [Katona 2006]
- 3-(1-benzofuran-3-yl)alanine; Pseudomonas putida [Katona 2006]
- 3-(1-benzothiophen-2-yl)alanine; Pseudomonas putida [Katona 2006]
- 3-(1-benzothiophen-3-yl)alanine; Pseudomonas putida [Katona 2006]
- 3-(3-methylthiophen-2-yl)alanine; Pseudomonas putida [Katona 2006]
- 3-furan-2-ylalanine; Pseudomonas putida [Katona 2006]
- 3-methyl-L-histidine (competitive); Achromobacter liquidum [Shibatani 1975]
- 3-thiophen-2-ylalanine; Pseudomonas putida [Katona 2006]
- 4-nitro-L-histidine (competitive); Pseudomonas fluorescens [Brand 1976]
- 5,5'-dithiobis(2-nitrobenzoic acid); Cavia porcellus [Allen 1983b]
- 5,5'-dithiobis(2-nitrobenzoic acid) (protection of reduced enzyme by Cd2+ against inactivation); Pseudomonas sp. [Klee 1972]
- 5-fluoro-L-histidine (competitive); Pseudomonas sp., Pseudomonas fluorescens [Klee 1975, Brand 1976]
- 8-methoxypsoralen (noncompetitive. Irradiation of 8-methoxypsoralen with broadband UVA and broadband UVA/UVB results in uncompetitive inhibition due to psoralen-oxidized photoproducts); Pseudomonas putida [Reilly 2010]
- all-trans retinoic acid (1 microM suppresses histidase expression almost completely, levels of histidase mRNA expression in the presence of all-trans retinoic acid are significantly lower on day 2 of post-confluence and at all later time points during keratinocyte differentiation); Homo sapiens [Eckhart 2008]
- alpha-methyl-DL-histidine (competitive); Achromobacter liquidum [Shibatani 1975]
- Ba2+ (1 mM); Achromobacter liquidum [Shibatani 1975]
- beta-imidazole lactic acid (competitive); Achromobacter liquidum [Shibatani 1975]
- biguanide; Pseudomonas sp. [Rechler 1971]
- bisulfite; Pseudomonas putida [Rechler 1971, Hernandez 1994b]
- bisulfite (10 mM, 95% loss of activity after 90 min, 0.1 mM 1-amino-2-imidazol-4'-ylethylphosphoric acid protects); Pseudomonas putida [Hernandez 1994a]
- bisulfite (sodiumbisulfite); Pseudomonas sp. [Rechler 1971]
- CN-; Pseudomonas putida [Hernandez 1994a]
- CN- (0.01 M, 40% inhibition); Cavia porcellus [Mehler 1953]
- CN- (KCN); Pseudomonas putida, Pseudomonas sp., Streptomyces griseus [Rechler 1971, Wu 1992, Hernandez 1993]
- CN- (irreversible); Pseudomonas putida [Hernandez 1994b]
- Co3+ (0.1 mM, 95% inhibition); Chlamydomonas reinhardtii [Hellio 2004]
- Cu2+ (0.1 mM, 70% inhibition); Chlamydomonas reinhardtii [Hellio 2004]
- cyanide (50 mM histidinol phosphate, 5 mM L-histidine and 5 mM Mn2+ protects); Chlamydomonas reinhardtii [Hellio 2004]
- D-alpha-hydrazinohistidine (competitive); Oncorhynchus mykiss [Allen 1983a]
- D-alpha-hydrazinoimidazolylpropionic acid (inactivates in vivo); Rattus norvegicus [Brand L.M.; Harper 1976]
- D-alpha-hydrazinoimidazolylpropionic acid (strong); Rattus norvegicus [Brand 1976]
- D-cysteine (in the presence of Cd2+); Pseudomonas sp. [Klee 1974]
- D-histidine (cloned enzyme, reversible competitive); Pseudomonas putida [Hernandez 1993]
- D-histidine (competitive); Pseudomonas fluorescens, Rattus norvegicus, Oncorhynchus mykiss, Streptomyces griseus [Brand 1976, Allen 1983a, Wu 1992]
- dithiothreitol; Cavia porcellus, Rattus norvegicus [Okamura 1974]
- dithiothreitol (20 mM, liver and epidermal enzyme, restored by addition with Zn2+); Cavia porcellus [Allen 1983b]
- DL-alpha-hydrazinoimidazolylpropionic acid (70% irreversible inactivation in vivo); Rattus norvegicus [Brand L.M.; Harper 1976]
- DL-pyrazolyl-3-alanine (5.0 mM); Rattus norvegicus [Brand 1976]
- EDTA; Pseudomonas putida, Pseudomonas sp., Cavia porcellus, Rattus norvegicus [Rechler 1971, Okamura 1974, Shibatani 1975, Hernandez 1993]
- EDTA (0.001 mM: 50% inhibition, 0.01 mM, complete inhibition); Cavia porcellus [Mehler 1953]
- EDTA (0.005 mM, 75% decrease of activity); Pseudomonas putida [Hernandez 1993]
- EDTA (0.04 mM, liver and epidermal enzyme, restored by incubation with Zn2+); Cavia porcellus [Allen 1983b]
- EDTA (potent inhibitor of the reduced enzyme; reduced enzyme); Pseudomonas sp. [Klee 1972]
- EDTA (reversed by addition of divalent cations); Pseudomonas sp., Rattus norvegicus [Shibatani 1975]
- Fe2+ (0.1 mM, 60% inhibition); Chlamydomonas reinhardtii [Hellio 2004]
- Fe3+ (0.1 mM, 60% inhibition); Chlamydomonas reinhardtii [Hellio 2004]
- Fe3+ (1 mM); Achromobacter liquidum [Shibatani 1975]
- formyl-L-histidine (competitive); Achromobacter liquidum [Shibatani 1975]
- glycine; Rattus norvegicus [Brand 1976]
- glycine (0.02 M glycine buffer, 40% inhibition. Inhibition can be overcome by addition of cations, including Mn2+, Ca2+, and Mg2+); Cavia porcellus [Mehler 1953]
- H2O2; Achromobacter liquidum [Shibatani 1975]
- histidinol phosphate (competitive); Streptomyces griseus [Wu 1992, White 1993]
- hydroxylamine; Pseudomonas sp. [Rechler 1971]
- hydroxymethylimidazole (competitive); Achromobacter liquidum [Shibatani 1975]
- imidazol-3-ylpyruvate (uncompetitive); Oncorhynchus mykiss [Allen 1983a]
- imidazole (noncompetitive); Achromobacter liquidum [Shibatani 1975]
- interleukin-1alpha (treatment of IL-1a reduces histidase expression, the suppressive effect can be reverted by concomitant treatment with interleukin-1alpha receptor antagonist); Homo sapiens [Eckhart 2008]
- L-1-methylhistidine (5.0 mM); Rattus norvegicus [Brand 1976]
- L-alanine (5.0 mM); Rattus norvegicus [Brand 1976]
- L-alpha-hydrazinoimidazolylpropionic acid (competitive); Rattus norvegicus [Brand L.M.; Harper 1976]
- L-cysteine; Pseudomonas putida, Pseudomonas sp., Achromobacter liquidum [Rechler 1971, Shibatani 1975, Hernandez 1993]
- L-cysteine (10 mM, complete inactivation after 3 h under aerobic conditions); Pseudomonas putida [Merkel 2000]
- L-cysteine (10 mM, complete inactivation at pH higher than 10 in the presence of O2); Pseudomonas putida [Baedeker 2002]
- L-cysteine (10 mM, irreversible inactivation); Pseudomonas putida [Rother 2001]
- L-cysteine (50 mM, complete inaction at basic pH in the presence of O2 is due to a covalent modification of the enzyme); Pseudomonas putida [Galpin 1999]
- L-cysteine (competitive in the presence of EDTA; in the presence of Cd2+; irreversible in the presence of O2); Pseudomonas sp. [Klee 1974]
- L-cysteine (competitive, cloned enzyme); Pseudomonas putida [Hernandez 1993]
- L-cysteine (irreversible); Pseudomonas putida [Hernandez 1994b]
- L-cysteine (irreversible in the presence of O2); Pseudomonas putida [Weber 1996]
- L-histidine hydrazide (noncompetitive); Achromobacter liquidum [Shibatani 1975]
- L-histidine hydroxamate (competitive); Achromobacter liquidum, Rattus norvegicus, Oncorhynchus mykiss [Shibatani 1975, Allen 1983a]
- L-histidine hydroxamate (competitive; strong); Rattus norvegicus [Brand 1976]
- L-histidinemethyl ester; Achromobacter liquidum, Rattus norvegicus [Shibatani 1975]
- L-histidinemethyl ester (5.0 mM); Rattus norvegicus [Brand 1976]
- L-histidinol (competitive); Achromobacter liquidum, Rattus norvegicus [Shibatani 1975, Brand 1976]
- L-homocysteine (irreversible in the presence of O2 and high pH); Pseudomonas sp. [Klee 1974]
- L-N-gamma-methylhistidine (weak competitive); Pseudomonas sp. [Klee 1975]
- L-tyrosine (heat-purified enzyme, at low concentrations, pH 7-8); Pseudomonas sp. [Rechler 1971]
- methylglyoxal; Streptomyces griseus [White 1993]
- N-acetyl-L-histidine (5.0 mM); Rattus norvegicus [Brand 1976]
- N-ethylmaleimide (1 mM, partial); Streptomyces griseus [White 1993]
- NaBH4; Pseudomonas sp., Rattus norvegicus, Achromobacter liquidum [Klee 1971, Rechler 1971, Okamura 1974, Shibatani 1975]
- Nitromethane; Rattus norvegicus [Okamura 1974]
- Nitromethane (inactivates enzyme in vivo); Rattus norvegicus [Brand L.M.; Harper 1976]
- norhistidine; Pseudomonas putida [Katona 2006]
- O2 (irreversible); Pseudomonas putida [Weber 1996]
- p-hydroxyphenylpyruvate (heat-purified enzyme, at low concentrations, pH 7-8); Pseudomonas sp. [Rechler 1971]
- p-mercuribenzoate (0.01 mM, complete inhibition, partially reversed by addition of histidine); Rattus norvegicus [Okamura 1974]
- p-mercuribenzoate (inhibits mercaptoethanol-activated enzyme); Pseudomonas sp. [Rechler 1971]
- Pb2+ (1 mM); Achromobacter liquidum [Shibatani 1975]
- Phenylglyoxal (protection by histidinol phosphate); Streptomyces griseus [White 1993]
- phenylhydrazine; Pseudomonas sp. [Rechler 1971]
- Sodium diphosphate; Pseudomonas sp. [Rechler 1971]
- TGF-alpha (most pronounced effect, leads to almost complete suppression of histidase expression); Homo sapiens [Eckhart 2008]
- TNF-alpha (suppresses the expression of histidase); Homo sapiens [Eckhart 2008]
- tryptophan; Pseudomonas putida [Katona 2006]
- Urocanate; Pseudomonas aeruginosa, Aspergillus nidulans [Rechler 1971, Polkinghorne 1982]
- Urocanate (heat-purified enzyme, at low concentrations, pH 7-8); Pseudomonas sp. [Rechler 1971]

References:
[Consevage 1985] Consevage, M.W.; Porter, R.D.; Phillips, A.T. Cloning and expression in Escherichia coli of histidine utilization genes from Pseudomonas putida (1985), J. Bacteriol., 162, 138-146.
[Hanson 1972] Hanson, K.R.; Havir, E.A. The enzymic elimination of ammonia (1972), The Enzymes, 3rd Ed. (Boyer, P. D. , ed. ), 7, 75-166.
[Mehler 1953] Mehler, A.H.; Tabor, H. Deamination of histidine to form urocanic acid in liver (1953), J. Biol. Chem., 201, 775-784.
[Klee 1972] Klee, C.B. Metal activation of histidine ammonia-lyase. Metal ion-sulfhydryl group relationship (1972), J. Biol. Chem., 247, 1398-1406.
[Klee 1971] Klee, C.B. Histidine ammonia-lyase (Pseudomonas) (1971), Methods Enzymol., 17B, 69-73.
[Rechler 1971] Rechler, M.M.; Tabor, H. Histidine ammonia-lyase (Pseudomonas) (1971), Methods Enzymol., 17B, 63-69.
[Magasanik 1971] Magasanik, B.; Kaminskas, E.; Kimhi, Y. Histidase (histidine ammonia-lyase) (Bacillus subtilis) (1971), Methods Enzymol., 17B, 47-50.
[Hassall 1971] Hassall, H. Use of L-histidine ammonia-lyase for the determination of L-histidine (1971), Methods Enzymol., 17B, 895-897.
[La Du 1971] La Du, B.N. L-Histidine ammonia-lyase (human stratum corneum) (1971), Methods Enzymol., 17B, 891-894.
[Morris 1972] Morris, M.L.; Lee, S.C.; Harper, A.E. Influence of differential induction of histidine catabolic enzymes on histidine degradation in vivo (1972), J. Biol. Chem., 247, 5793-5804.
[Hug 1974] Hug, D.H.; Hunter, J.K. Effect of temperature on histidine ammonia-lyase from a psychrophile, Pseudomonas putida (1974), J. Bacteriol., 119, 92-97.
[Okamura 1974] Okamura, H.; Nishida, T.; Nakagawa, H. L-histidine ammonia-lyase in rat liver. I. Purification and general characteristics (1974), J. Biochem., 75, 139-152.
[Klee 1974] Klee, C.B. Stereospecific irreversible inhibition of histidine ammonia-lyase by L-cysteine (1974), Biochemistry, 13, 4501-4507.
[Klee 1975] Klee, C.B.; Kirk, K.L.; Cohen, L.A.; McPhie, P. Histidine ammonia-lyase. The use of 4-fluorohistidine in identification of the rate-determining step (1975), J. Biol. Chem., 250, 5033-5040.
[Shibatani 1975] Shibatani, T.; Kakimoto, T.; Chibata, I. Crystalline L-histidine ammonia-lyase of Achromobacter liquidum. Crystallization and enzymic properties (1975), Eur. J. Biochem., 55, 263-269.
[Brand 1976] Brand, L.M.; Harper, A.E. Histidine ammonia-lyase from rat liver. Purification, properties, and inhibition by substrate analogues (1976), Biochemistry, 15, 1814-1821.
[Brand L.M.; Harper 1976] Brand L.M.; Harper, A.E. DL-alpha-Hydrazinoimidazolylpropionic acid: an irreversible inhibitor of hepatic histidine ammonia-lyase in vivo (1976), Arch. Biochem. Biophys., 177, 123-132.
[Kamel 1978] Kamel, M.Y.; Maksoud, S.A. Co-factor requirements and factors affecting L-histidine ammonia-lyase activity in Vicia faba (1978), Z. Pflanzenphysiol., 88, 255-262.
[Walters 1980] Walters, R.R.; Johnson, P.A.; Buck, R.P. Histidine ammonia-lyase enzyme electrode for determination of L-histidine (1980), Anal. Chem., 52, 1684-1690.
[Polkinghorne 1982] Polkinghorne, M.A.; Hynes, M.J. L-Histidine utilization in Aspergillus nidulans (1982), J. Bacteriol., 149, 931-940.
[Allen 1983a] Allen, R.L.; Clark, N.J.; Phipps, D.A. Histidine ammonia-lyase from kidney of rainbow trout (Salmo gairdnerii Richardson) (1983), Biochem. Soc. Trans., 11, 350.
[Allen 1983b] Allen, R.L.; Hopewell, R.; Prottey, C. Histidine ammonia-lyase in guinea-pig liver and epidermis (1983), Biochem. Soc. Trans., 11, 349-350.
[Fuchs 1985] Fuchs, R.L.; Kane, J.F. In vivo synthesis of histidine by a cloned histidine ammonia-lyase in Escherichia coli (1985), J. Bacteriol., 162, 98-101.
[Oda 1988] Oda, M.; Sugishita, A.; Furukawa, K. Cloning and nucleotide sequences of histidase and regulatory genes in the Bacillus subtilis hut operon and positive regulation of the operon (1988), J. Bacteriol., 170, 3199-3205.
[Kroening 1989] Kroening, T.A.; Kendrick, K.E. Cascading regulation of histidase activity in Streptomyces griseus (1989), J. Bacteriol., 171, 1100-1105.
[Khanna 1990] Khanna, R.; Chang, T.M.S. Characterization of L-histidine ammonia-lyase immobilized by microencapsulation in artificial cells: preparation, kinetics, stability, and in vitro depletion of histidine (1990), Int. J. Artif. Organs, 13, 189-195.
[Burton 1991] Burton, D.L.; McGill, W.B. Inductive and repressive effects of carbon and nitrogen on L-histidine ammonia-lyase activity in a black chernozemic soil (1991), Soil Biol. Biochem., 23, 939-946.
[Wu 1992] Wu, P.C.; Kroening, T.A.; White, P.J.; Kendrick, K.E. Histidine ammonia-lyase from Streptomyces griseus (1992), Gene, 115, 19-25.
[Hernandez 1993] Hernandez, D.; Phillips, A.T. Purification and Characterization of Pseudomonas putida histidine ammonia-lyase expressed in Escherichia coli (1993), Protein Expr. Purif., 4, 473-478.
[White 1993] White, P.J.; Kendrick, K.E. Inactivation of histidine ammonia-lyase from Streptomyces griseus by dicarbonyl reagents (1993), Biochim. Biophys. Acta, 1163, 273-279.
[Ahmed 1993] Ahmed, H.K.; Mitchell, W.J.; Priest, F.G. Catabolite repression of histidase biosynthesis in Bacillus sphaericus by acetate (1993), FEMS Microbiol. Lett., 106, 71-75.
[Hernandez 1994a] Hernandez, D.; Phillips, A.T.; Zon, J. 1-amino-2-imidazol-4 -ylethylphosphonic acid is a potent reversible inhibitor of Pseudomonas putida histidine ammonia-lyase (1994), Biochem. Mol. Biol. Int., 32, 189-194.
[Hernandez 1994b] Hernandez, D.; Phillips, A.T. Ser-143 is an essential active site residue in histidine ammonia-lyase of Pseudomonas putida (1994), Biochem. Biophys. Res. Commun., 201, 1433-1438.
[Weber 1996] Weber, K.; Retey, J. On the nature of the irreversible inhibition of histidine ammonia lyase by cysteine and dioxygen (1996), Bioorg. Med. Chem., 4, 1001-1006.
[Sano 1997] Sano, H.; Tada, T.; Moriyama, A.; Ogawa, H.; Asai, K.; Kawai, Y.; Hodgson, M.E.; Kato, T.; Wada, Y.; Suchi, M. Isolation of a rat histidase cDNA sequence and expression in Escherichia coli--evidence of extrahepatic/epidermal distribution (1997), Eur. J. Biochem., 250, 212-221.
[Schwede 1999a] Schwede, T.F.; Baedeker, M.; Langer, M.; Retey, J.; Schulz, G.E. Homogenization and crystallization of histidine ammonia-lyase by exchange of a surface cysteine residue (1999), Protein Eng., 12, 151-153.
[Schwede 1999b] Schwede, T.F.; Retey, J.; Schulz, G.E. Crystal structure of histidine ammonia-lyase revealing a novel polypeptide modification as the catalytic electrophile (1999), Biochemistry, 38, 5355-5361.
[Rother 2001] Rother, D.; Poppe, L.; Viergutz, S.; Langer, B.; Retey, J. Characterization of the active site of histidine ammonia-lyase from Pseudomonas putida (2001), Eur. J. Biochem., 268, 6011-6019.
[Merkel 2000] Merkel, D.; Retey, J. Further insight into the mechanism of the irreversible inhibition of histidine ammonia-lyase by L-cysteine and dioxygen (2000), Helv. Chim. Acta, 83, 1151-1160.
[Galpin 1999] Galpin, J.D.; Ellis, B.E.; Tanner, M.E. The Inactivation of Histidine Ammonia-Lyase by L-Cysteine and Oxygen: Modification of the Electrophilic Center (1999), J. Am. Chem. Soc., 121, 10840-10841.
[Donnelly 2001] Donnelly, M.; Fedeles, F.; Wirstam, M.; Siegbahn, P.E.; Zimmer, M. Computational analysis of the autocatalytic posttranslational cyclization observed in histidine ammonia-lyase. A comparison with green fluorescent protein (2001), J. Am. Chem. Soc., 123, 4679-4686.
[Ascencio 2000] Ascencio, C.; Tovar, A.R.; Medina-Campos, O.N.; Pedraza-Chaverri, J.; Torres, N. Hepatic histidase and muscle branched chain aminotransferase gene expression in experimental nephrosis (2000), Life Sci., 67, 2775-2784.
[Baedeker 2002] Baedeker, M.; Schulz, G.E. Autocatalytic peptide cyclization during chain folding of histidine ammonia-lyase (2002), Structure, 10, 61-67.
[Asano 2004] Asano, Y.; Kato, Y.; Levy, C.; Baker, P.; Rice, D. Structure and Function of Amino Acid Ammonia-lyases (2004), Biocatal. Biotransform., 22, 131-138.
[Kawai 2005] Kawai, Y.; Moriyama, A.; Asai, K.; Coleman-Campbell, C.M.; Sumi, S.; Morishita, H.; Suchi, M. Molecular characterization of histidinemia: identification of four missense mutations in the histidase gene (2005), Hum. Genet., 116, 340-346.
[Hellio 2004] Hellio, C.; Veron, B.; Le Gal, Y. Amino acid utilization by Chlamydomonas reinhardtii: Specific study of histidine (2004), Plant Physiol. Biochem., 42, 257-264.
[Ortiz 2004] Ortiz, V.; Torres, N.; Tovar, A.R. Production of recombinant rat hepatic histidase (2004), Rev. Invest. Clin., 56, 43-50.
[Katona 2006] Katona, A.; Tosa, M.I.; Paizs, C.; Retey, J. Inhibition of histidine ammonia lyase by heteroaryl-alanines and acrylates (2006), Chem. Biodivers., 3, 502-508.
[Welsh 2008] Welsh, M.M.; Karagas, M.R.; Applebaum, K.M.; Spencer, S.K.; Perry, A.E.; Nelson, H.H. A role for ultraviolet radiation immunosuppression in non-melanoma skin cancer as evidenced by gene-environment interactions (2008), Carcinogenesis, 29, 1950-1954.
[Eckhart 2008] Eckhart, L.; Schmidt, M.; Mildner, M.; Mlitz, V.; Abtin, A.; Ballaun, C.; Fischer, H.; Mrass, P.; Tschachler, E. Histidase expression in human epidermal keratinocytes: regulation by differentiation status and all-trans retinoic acid (2008), J. Dermatol. Sci., 50, 209-215.
[Seff 2011] Seff, A.L.; Pilbak, S.; Silaghi-Dumitrescu, I.; Poppe, L. Computational investigation of the histidine ammonia-lyase reaction: a modified loop conformation and the role of the zinc(II) ion (2011), J. Mol. Model., 17, 1551-1563.
[Reilly 2010] Reilly, J.T.; Troester, K.A.; Tyner, T.T.; Vitale, D.A.; Risher, T.R. Inhibition of histidine ammonia lyase by 8-methoxypsoralen and psoralen-oxidized photoproducts (2010), Photochem. Photobiol., 86, 1272-1277.
[Luu 2013] Luu, N.; Wen, L.; Fu, L.; Fujimoto, K.; Shi, Y.B.; Sun, G. Differential regulation of two histidine ammonia-lyase genes during Xenopus development implicates distinct functions during thyroid hormone-induced formation of adult stem cells (2013), Cell Biosci., 3, 43.
[Sanchez-Murcia 2016] Sanchez-Murcia, P.A.; Bueren-Calabuig, J.A.; Camacho-Artacho, M.; Cortes-Cabrera, A.; Gago, F. Stepwise simulation of 3,5-dihydro-5-methylidene-4H-imidazol-4-one (MIO) biogenesis in histidine ammonia-lyase (2016), Biochemistry, 55, 5854-5864 .
[Yamaguchi 2017] Yamaguchi, K.; Zhu, C.; Ohsugi, T.; Yamaguchi, Y.; Ikenoue, T.; Furukawa, Y. Bidirectional reporter assay using HAL promoter and TOPFLASH improves specificity in high-throughput screening of Wnt inhibitors (2017), Biotechnol. Bioeng., 114, 2868-2882 .
[Luu 2017] Luu, N.; Fu, L.; Fujimoto, K.; Shi, Y.B. Direct regulation of histidine ammonia-lyase 2 gene by thyroid hormone in the developing adult intestinal stem cells (2017), Endocrinology, 158, 1022-1033 .